Causal activity model. Organism: Mus musculus.

1. activity of Abcc2 [sequence similarity: PMID 16537972]
   is causally upstream of or within step 2 (response to growth hormone) [sequence similarity: PMID 16537972]
2. response to growth hormone
   occurs in: hepatocyte [PMID 16537972]
Other statements:
- Abcc2
- hepatocyte
- molecular_function
- response to growth hormone

Gene products: Abcc2

Model: Abcc2 mouse PMID:16537972